Complex: CEP290 complex
Organism: Drosophila melanogaster
Complex Portal accession: CPX-2789

Located at the ciliary transition zone where it is involved in the assembly of transition zone components.

Gene Ontology: ciliary transition zone (GO:0035869); cilium assembly (GO:0060271)

Components:
CG4975 (UniProt B7YZJ4)
Cep290 (Centrosomal protein Cep290, UniProt Q9W0M1)

Comment: PSI-XML 2.5 interaction id 6699
Evidence: biological system reconstruction evidence based on inference from background scientific knowledge used in manual assertion (ECO:0005547)
References: PMID 27646273